Organism: Homo sapiens

Regulation collected from pathway and interaction resources:
- Transcription factors without a cited paper, each regulates transcription of [this gene product]: HIF1A [HOCOMOCO, JASPAR, RegNetwork, TRED, DoRothEA confidence C]
- Binding partners, no direction known: AKTIP [HINT, HPRD, HuRI, IntAct, Lit-BM-17, SPIKE; PMID 17353931, 18799622, 32073997, 33961781, 25416956, 32296183, 26186194, 17145710]; CDC5L [HuRI, IntAct, SPIKE; PMID 17043677, 31413325, 32296183, 17145710]; CDK4 [HINT, HuRI, IntAct; PMID 25910212, 25416956, 31515488, 32296183]; FHIP1B [HINT, HPRD; PMID 32073997, 34882091, 18799622]; [this gene product] [HINT, HPRD, HuRI, IntAct; PMID 18799622, 32073997, 25416956, 32296183]; HOOK2 [HPRD, Lit-BM-17; PMID 18799622]; HOOK3 [HINT, HPRD, HuRI, IntAct, Lit-BM-17; PMID 18799622, 32073997, 33961781, 32296183]; SYCE1 [HINT, IntAct; PMID 33961781, 25416956]; TBC1D7 [HuRI, IntAct; PMID 25416956, 31515488, 32296183]; TFIP11 [HINT, HuRI, IntAct; PMID 34133714, 25416956, 31515488, 32296183]; ZNF250 [HPRD, SPIKE; PMID 16189514]

Intercellular roles and location: intracellular

Target: HOOK1
Identifier: Q9UJC3
Protein name: Protein Hook homolog 1